Cebpb Regulates Skeletal Stem Cell Osteogenic Differentiation and Fracture Healing via the WNT/Beta-Catenin Pathway
Cebpb Regulates Skeletal Stem Cell Osteogenic Differentiation and Fracture Healing via the WNT/β-Catenin Pathway. Jiansong Wang, et al. Stem Cells Int. 2022;2022:2091615. PMC9314177, F6

Schematic diagram of Cebpb in regulating mSSC differentiation and fracture healing through WNT/β-catenin signaling. β-cat: β-catenin; mSSCs: mouse skeletal stem cells; mOPs: mouse osteoprogenitors; mOBs: mouse osteoblasts.

Text mining of the figure suggests these Homo sapiens genes: TEF, CEBPB, SP7, RUNX2
